# tryptamine 4-monooxygenase
EC 1.14.99.59
Class: Oxidoreductases > Acting on paired donors, with incorporation or reduction of molecular oxygen > Miscellaneous
Systematic name: tryptamine,hydrogen-donor:oxygen oxidoreductase (4-hydroxylating)
Also called: PsiH

Reaction
  tryptamine + reduced acceptor + O2 = 4-hydroxytryptamine + acceptor + H2O

Reactions in KEGG
  Tryptamine + Reduced acceptor + Oxygen <=> 4-Hydroxytryptamine + Acceptor + H2O (R11912)

Substrates
  tryptamine; reduced acceptor; O2

Products
  4-hydroxytryptamine; acceptor; H2O

Pathways
  Indole alkaloid biosynthesis (map00901)
  Metabolic pathways (map01100)
  Biosynthesis of secondary metabolites (map01110)

Comment
  A cytochrome P-450 (heme-thiolate) protein isolated from the fungus Psilocybe cubensis. Involved in the biosynthesis of the psychoactive compound psilocybin.

Orthologs
  tryptamine 4-monooxygenase (PSIH, K22434)

History
  EC 1.14.99.59 created 2017

References
  Fricke J et al. Enzymatic Synthesis of Psilocybin. Angew Chem Int Ed Engl 56:12352-12355 (2017) PMID:28763571
